RHEA:49320: all-trans-violaxanthin = (5R,6S)-5,6-epoxi-capsanthin

Participants:
- all-trans-violaxanthin: CHEBI:35288; formula C40H56O4, charge 0; SMILES CC(/C=C/C=C(C)/C=C/[C@@]12O[C@]1(C)C[C@@H](O)CC2(C)C)=C\C=C\C=C(C)\C=C\C=C(C)\C=C\[C@@]12O[C@]1(C)C[C@@H](O)CC2(C)C
- (5R,6S)-5,6-epoxi-capsanthin [capsanthin 5,6-epoxide]: CHEBI:91165; formula C40H56O4, charge 0; SMILES CC(/C=C/C=C(C)/C=C/C(=O)[C@]1(C)C[C@@H](O)CC1(C)C)=C\C=C\C=C(C)\C=C\C=C(C)\C=C\[C@@]12O[C@]1(C)C[C@@H](O)CC2(C)C
Reaction SMILES (left to right): CC(/C=C/C=C(C)/C=C/[C@@]12O[C@]1(C)C[C@@H](O)CC2(C)C)=C\C=C\C=C(C)\C=C\C=C(C)\C=C\[C@@]12O[C@]1(C)C[C@@H](O)CC2(C)C>>CC(/C=C/C=C(C)/C=C/C(=O)[C@]1(C)C[C@@H](O)CC1(C)C)=C\C=C\C=C(C)\C=C\C=C(C)\C=C\[C@@]12O[C@]1(C)C[C@@H](O)CC2(C)C
Status: approved, chemically balanced.

Enzymes curated in Swiss-Prot (1 proteins, 1 organisms):
- Capsicum annuum (Capsicum pepper): CCS, Capsanthin/capsorubin synthase, chromoplastic (Q42435; physiological direction left-to-right; experimental; PMID:20460582)

Literature: PMID:20460582
